IRF4 (Homo sapiens): relations recorded in Comparative Toxicogenomics Database
This database curates links between chemicals and genes. Its gene-to-gene pairs are inferred by rule, often only because both genes are linked to the same chemical, so the cited papers may not show a direct effect.

IRF4 has its expression controlled by INS [PMID 28628672].
IRF4 is affected by (+)-catechin [PMID 15465739]; 2,3,7,8-tetrachlorodibenzodioxine [PMID 12377990]; 3-isobutyl-1-methyl-7H-xanthine [PMID 28628672]; 4,4'-sulfonyldiphenol [PMID 28628672]; Arsenic [PMID 27838757]; Arsenic Trioxide [PMID 26046465]; CGP 52608 [PMID 28238834]; Flavonoids analog [PMID 15465739]; N(alpha)-methyl-L-tryptophan [PMID 31054353]; S-(1,2-dichlorovinyl)-L-cysteine [PMID 35811015]; Zinc deficiency [PMID 22171008]; aflatoxin B1 [PMID 30157460]; arsenite(3-) [PMID 23974009]; benzo[a]pyrene [PMID 21569818, 22316170, 27901495, 30157460]; benzoates [PMID 29472718]; bisphenol A [PMID 27685785, 28628672, 31601247, 32156529, 34947998]; bortezomib [PMID 37657595]; dexamethasone [PMID 28628672, 29928335]; ethyl methanesulfonate [PMID 23649840]; ethylparaben [PMID 37690743]; fulvestrant [PMID 31601247]; hexadecanoic acid [PMID 32347412]; hydroxychloroquine [PMID 28863153]; indometacin [PMID 28628672]; ionomycin [PMID 15477007, 25613284].
IRF4 is affected by lipopolysaccharide [PMID 35811015]; methotrexate [PMID 28863153]; methyl methanesulfonate [PMID 23649840]; methylisothiazolinone [PMID 31629900]; nickel atom [PMID 25583101]; paracetamol [PMID 22230336]; phorbol 13-acetate 12-myristate [PMID 15477007, 25613284, 33268675]; polyphenol [PMID 15465739]; pomalidomide [PMID 29928335]; pyrrolidine dithiocarbamate [PMID 15477007]; rigosertib [PMID 22351695]; silicon dioxide [PMID 23806026]; simvastatin [PMID 21856936, 33034787]; sulfasalazine [PMID 28863153]; valproic acid [PMID 28001369].
IRF4 is in a complex with RORA.